3-(4-((2',6'-dimethylbiphenyl-3-yl)methoxy)-2-fluorophenyl)propanoic acid
Rattus norvegicus, Comparative Toxicogenomics Database, MeSH C558524

Interactions in context:
- 3-(4-((2',6'-dimethylbiphenyl-3-yl)methoxy)-2-fluorophenyl)propanoic acid promotes the reaction [Glucose results in increased secretion of INS1 protein] (PMID 21319751)
